Enzyme: nitrite reductase (cytochrome
EC 1.7.2.2
Class: Oxidoreductases > Acting on other nitrogenous compounds as donors > With a cytochrome as acceptor
Systematic name: ammonia:ferricytochrome-c oxidoreductase
Also called: ammonia-forming); cytochrome c nitrite reductase; multiheme nitrite reductase

[Reaction]
- NH3 + 2 H2O + 6 ferricytochrome c = nitrite + 6 ferrocytochrome c + 7 H+

[Reactions in KEGG]
- Ammonia + 2 H2O + 6 Ferricytochrome c <=> Nitrite + 6 Ferrocytochrome c + 6 H+ (R05712)

[Substrates]
- NH3; H2O; ferricytochrome c

[Products]
- nitrite; ferrocytochrome c; H+

[Pathways]
- Nitrogen metabolism (map00910)
- Metabolic pathways (map01100)
- Microbial metabolism in diverse environments (map01120)
- Nitrogen cycle (map01310)

[Comment]
- Found as a multiheme cytochrome in many bacteria. The enzyme from Escherichia coli contains five hemes c and requires Ca2+. It also reduces nitric oxide and hydroxylamine to ammonia, and sulfite to sulfide.

[Orthologs]
- nitrite reductase (cytochrome c-552) (nrfA, K03385): E. coli nrfA

[History]
- EC 1.7.2.2 created 2001

[References]
- Einsle O et al. Structure of cytochrome c nitrite reductase. Nature 400:476-80 (1999) PMID:10440380
